MNXR172441: arginine deiminase

Reaction: D-arginine (MNXM1552) + H2O (WATER) = D-citrulline (MNXM48415) + NH4(+) (MNXM729302)
Mass and charge balanced.
Compounds:
- D-arginine (MNXM1552; chebi:32689), C6H15N4O2, charge 1, SMILES NC(=[NH2+])NCCC[C@@H]([NH3+])C(=O)[O-]
- H2O (WATER; mnx:WATER), H2O, charge 0, SMILES [H]O[H]
- D-citrulline (MNXM48415; chebi:49007), C6H13N3O3, charge 0, SMILES NC(=O)NCCC[C@@H](N)C(=O)O
- NH4(+) (MNXM729302; chebi:28938), H4N, charge 1, SMILES [H][N+]([H])([H])[H]
EC numbers: 3.5.3.6 (arginine deiminase)

The same reaction in each source database:
- SABIO-RK 14600: H2O + D-Arginine = NH3 + D-Citrulline
